MNXR153504: Fatty-Acid-Ligase-AMP--mycolic-acid

Reaction: Cyclopropanated keto-meroacid ACP (2 cyclopropane rings) + AMP = Cyclopropanated keto-meroacid AMP (2 cyclopropane rings) + ACP
Not balanced or not checked.

The same reaction in each source database:
- ModelSEED rxn10651 (Fatty-Acid-Ligase-AMP--mycolic-acid; FAMPL3; Fatty Acid Ligase AMP (mycolic acid)): AMP + 2 H+ + cyclopropanated keto-meroacid ACP (2 cyclopropane rings) = ACP + cyclopropanated keto-meroacid AMP (2 cyclopropane rings)
